Organism: Yersinia pestis

Sub-pathway: L-asparagine from L-aspartate (ammonia route)
Step 1 of 1: Aspartate--ammonia ligase, gene asnA (YPO0003), UniProt Q8ZJT3, EC 6.3.1.1
  L-aspartate + NH4(+) + ATP = L-asparagine + AMP + diphosphate + H(+) [RHEA:11372]
  Location: Cytoplasm
  Evidence for the pathway: by sequence model

Pathway: L-asparagine biosynthesis (amino-acid biosynthesis) in Yersinia pestis.
